EC 2.3.1.187: acetyl-S-ACP:malonate ACP transferase

Other names: ACP transferase; malonate/acetyl-CoA transferase
Class: Transferases (EC 2.-.-.-) > Acyltransferases (EC 2.3.-.-) > Transferring groups other than amino-acyl groups (EC 2.3.1.-)
Reaction catalysed:
- acetyl-[ACP] + malonate = malonyl-[ACP] + acetate
Rhea reactions: acetyl-[ACP] + malonate = malonyl-[ACP] + acetate (RHEA:17649)
Comments:
- This is the first step in the catalysis of malonate decarboxylation and involves the exchange of an acetyl thioester residue bound to the activated acyl-carrier protein (ACP) subunit of the malonate decarboxylase complex for a malonyl thioester residue.
- This enzyme forms the alpha subunit of the multienzyme complexes EC 4.1.1.88 and EC 7.2.4.4.
- Can also use acetyl-CoA as a substrate but more slowly.

Swiss-Prot proteins (1 in 1 organisms):
- Malonomonas rubra: madA (O06924)
